A drug

Properties
  Formula: C6454H9946N1710O2026S42
  Exact mass: 145165.6083
  Mol weight: 145255.07
  Type: Peptide Monoclonal antibody
  Sequence: (Heavy chain) EVQLVESGGG LVQPGGSLRL SCAASGLIFR SYGMSWVRQA PGKGLEWVAT INSGGTYTYY PDSVKGRFTI SRDNSKNTLY LQMNSLRAED TAVYYCANSY SGAMDYWGQG TLVTVSSAST KGPSVFPLAP CSRSTSESTA ALGCLVKDYF PEPVTVSWNS GALTSGVHTF PAVLQSSGLY SLSSVVTVPS SSLGTKTYTC NVDHKPSNTK VDKRVESKYG PPCPPCPAPE FLGGPSVFLF PPKPKDTLYI TREPEVTCVV VDVSQEDPEV QFNWYVDGVE VHNAKTKPRE EQFNSTYRVV SVLTVLHQDW LNGKEYKCKV SNKGLPSSIE KTISKAKGQP REPQVYTLPP SQEEMTKNQV SLTCLVKGFY PSDIAVEWES NGQPENNYKT TPPVLDSDGS FFLYSRLTVD KSRWQEGNVF SCSVMHEALH NHYTQKSLSL SLGK (Light chain) DDVLTQTPLS LPVTPGQPAS ISCRSSQSIV HSNGNTYLEW YLQKPGQSPQ LLIYKVSNRF SGVPDRFSGS GSGTDFTLKI SRVEAEDVGV YYCFQGSLVP WTFGQGTKVE IKRTVAAPSV FIFPPSDEQL KSGTASVVCL LNNFYPREAK VQWKVDNALQ SGNSQESVTE QDSKDSTYSL SSTLTLSKAD YEKHKVYACE VTHQGLSSPV TKSFNRGEC (Disulfide bridge: H22-H96, H131-L219, H144-H200, H223-H'223, H226-H'226, H258-H318, H364-H422, H'22-H'96, H'131-L'219, H'144-H'200, H'258-H'318, H'364-H'422, L23-L93, L139-L199, L'23-L'93, L'139-L'199)

Efficacy
  Dementia therapeutic agent, Anti-tau protein antibody

Targets
  MAPT (TAU)

Pathways of the targets
  MAPK signaling pathway (hsa04010)
  Alzheimer disease (hsa05010)
  Pathways of neurodegeneration - multiple diseases (hsa05022)

This drug is Semorinemab (USAN/INN).
KEGG drug D11687

Classification
  Target-based classification of drugs > Not elsewhere classified > Cellular process > Cytoskeleton > MAPT (TAU)

Comment
  Treatment of Alzheimer's disease

Cross-references
  CAS: 2159141-27-0
  PubChem: 405226553
